LASP1
Organism: Homo sapiens
Identifier: Q14847
Protein name: LIM and SH3 domain protein 1

Regulation collected from pathway and interaction resources:
- CDK7 (Cyclin-dependent kinase 7) acts on LASP1 [HPRD, HPRD-phos, PhosphoPoint, PhosphoSite, iPTMnet, phosphoELM; PMID 12571245, 17287340, 18077418, 18088087, 18212344, 18669648, 20068231, 20166139, 12432067]
- PRKAR2B (cAMP-dependent protein kinase type II-beta regulatory subunit) acts on LASP1 [HPRD, HPRD-phos, PhosphoSite, iPTMnet, phosphoELM; PMID 12432067, 12571245, 17287340, 18077418, 18088087, 18212344, 18669648, 20068231, 20166139]
- PRKG2 (cGMP-dependent protein kinase 2) acts on LASP1 [HPRD, HPRD-phos, PhosphoPoint, PhosphoSite, SIGNOR, iPTMnet, phosphoELM; PMID 12571245, 17287340, 18077418, 18088087, 18212344, 18669648, 20068231, 20166139, 12432067]
- PRKACA (cAMP-dependent protein kinase catalytic subunit alpha) inhibits (majority of sources) or activates LASP1 [Adhesome, HPRD, PhosphoSite, SIGNOR, Wang, iPTMnet, phosphoELM; PMID 15465019, 12571245, 22665060, 25225353, 26061439, 12432067]
- SRC (Proto-oncogene tyrosine-protein kinase Src) activates LASP1 [PhosphoSite, SIGNOR, Sparser, iPTMnet; PMID 15138294, 19718473, 24913448, 32075106, 32872485, 25622104]
- ABL1 (Tyrosine-protein kinase ABL1) inhibits (majority of sources) or activates LASP1 [Adhesome, HPRD, NetworKIN, PhosphoSite, REACH, SIGNOR, SPIKE, Sparser, Wang, iPTMnet, phosphoELM; PMID 15138294, 17570479, 15465019, 32872485, 20841568]
- ATM (Serine-protein kinase ATM) acts on LASP1 [NetworKIN, SPIKE; PMID 17570479, 17525332]
- PRKG1 (cGMP-dependent protein kinase 1) inhibits LASP1 [BEL-Large-Corpus, HPRD, PhosphoPoint, PhosphoSite, SIGNOR, iPTMnet, phosphoELM; PMID 12571245, 12432067]
- MYC (Myc proto-oncogene protein) inhibits LASP1 [SPIKE; PMID 17093053]
- PRKCB (Protein kinase C beta type) inhibits LASP1 [SIGNOR, iPTMnet; PMID 12571245]
- Signalling regulators without a cited paper, each acts on LASP1: BCR/ABL fusion, LYN [PhosphoSite]; PRKX, PRKY [HPRD, PhosphoSite, phosphoELM]
- Signalling regulators without a cited paper, each inhibits LASP1: TP53 [Wang]
- AR (Androgen receptor) regulates transcription of LASP1 [HTRIdb; PMID 20610535]
- hsa-miR-1-3p targets the mRNA of LASP1 [miRTarBase, miRecords; PMID 20843712, 22210864, 26414725, 15685193]
- hsa-miR-218 targets the mRNA of LASP1 [miRTarBase; PMID 20843712, 24815849, 27696291]
- hsa-miR-133a-3p targets the mRNA of LASP1 [miRTarBase; PMID 20843712, 23968734]
- hsa-miR-203a-3p targets the mRNA of LASP1 [miRTarBase; PMID 22713668, 22940702]
- Phosphorylation at Ser61 by PRKG2 [HPRD, KEA, PhosphoSite; PMID 12571245]
- Phosphorylation at Ser99 by PRKAR2B [HPRD, KEA, PhosphoSite; PMID 12432067, 20068231]; PRKACA [SIGNOR; PMID 12432067]
- Phosphorylation at Ser146 by CDK7 [HPRD, KEA, PhosphoSite, phosphoELM; PMID 12571245, 17287340, 18077418, 18088087, 18212344, 18669648, 20068231, 20166139, 12432067]; PRKG2 [HPRD, KEA, PhosphoSite, SIGNOR, phosphoELM; PMID 12571245, 17287340, 18077418, 18088087, 18212344, 18669648, 20068231, 20166139, 12432067]; PRKAR2B [HPRD, KEA, PhosphoSite, phosphoELM; PMID 12571245, 17287340, 18077418, 18088087, 18212344, 18669648, 20068231, 20166139, 12432067]; PRKACA [HPRD, PhosphoSite, SIGNOR, phosphoELM; PMID 12432067, 12571245, 22665060]; PRKG1 [BEL-Large-Corpus, HPRD, KEA, PhosphoSite, SIGNOR, phosphoELM; PMID 12432067, 12571245]; PRKCB [SIGNOR; PMID 12571245]; PRKX [HPRD, PhosphoSite, phosphoELM]; PRKY [HPRD, PhosphoSite, phosphoELM]
- Phosphorylation at Tyr171 by ABL1 [HPRD, KEA, PhosphoSite, REACH, SIGNOR, Sparser, phosphoELM; PMID 17570479, 15138294, 15465019, 32872485]; SRC [PhosphoSite, SIGNOR, Sparser; PMID 25622104, 32075106, 32872485, 19718473]; LYN [PhosphoSite]
- Binding partners, no direction known: ACTB [Adhesome, HPRD, Wang; PMID 12432067, 9848085]; ACTC1 [HPRD, SPIKE; PMID 9848085, 16189514]; CXCR2 [HINT, InnateDB; PMID 20419088, 21876773]; FHL3 [HPRD, SPIKE; PMID 16189514]; LPP [Adhesome, Lit-BM-17, Wang; PMID 15465019, 22665060]; MDFI [HPRD, IntAct, SPIKE; PMID 16189514, 19060904, 16713569]; PALLD [Adhesome, Wang; PMID 16492705]; PLSCR1 [HPRD, SPIKE; PMID 16189514, 16713569]; TRIP13 [HPRD, IntAct, SPIKE; PMID 16189514, 19060904, 21516116, 25416956]; VASP [Adhesome, Wang; PMID 15465019]; ZYX [Adhesome, HINT, HPRD, LMPID, Lit-BM-17, Wang; PMID 15004028, 22665060]

Intercellular roles and location: intracellular, intracellular intercellular related